EC 4.1.3.30: Methylisocitrate lyase (BRENDA)
Reaction: (2S,3R)-3-hydroxybutane-1,2,3-tricarboxylate = succinate + pyruvate
Class: Lyases > Carbon-carbon lyases > Oxo-acid-lyases
Synonyms: Lyase, methylisocitrate, 2-Methylisocitrate lyase, MICL, PrpB, MCL, Mcl1, methylisocitrate lyase, TgPrpB, yqiQ, mmgF
BRENDA pathways: propionate fermentation
KEGG pathways: Propanoate metabolism
MetaCyc pathways: 2-methylcitrate cycle I; 2-methylcitrate cycle II

Uchiyama, H.; Ando, M.; Toyonaka, Y.; Tabuchi, T. Subcellular localization of the methylcitric-acid-cycle enzymes in propionate metabolism of Yarrowia lipolytica (1982), Eur. J. Biochem., 125, 523-527.
Organisms: Yarrowia lipolytica
Natural substrates and products: (2S,3R)-3-Hydroxybutane-1,2,3-tricarboxylate -> ? (the enzyme may function to supply pyruvate, the end-product of the catabolism of the propionate residue, to various reactions)
Substrates and products: (2S,3R)-3-Hydroxybutane-1,2,3-tricarboxylate -> Pyruvate + succinate
Localisation: cytoplasm; mitochondrion

Tabuchi, T.; Igoshi, K. Regulation of enzyme synthesis of the glycolate, the citric acid, and the methylcitric acid cycles in Candida lipolytica (1978), Agric. Biol. Chem., 42, 2381-2386.
Organisms: Yarrowia lipolytica
Natural substrates and products: (2S,3R)-3-Hydroxybutane-1,2,3-tricarboxylate -> ? (enzyme synthesis is repressed by glucose)
Substrates and products: (2S,3R)-3-Hydroxybutane-1,2,3-tricarboxylate -> Pyruvate + succinate
Specific activity: 0.037 µmol/min/mg

Tabuchi, T.; Satoh, T. Purification and properties of methylisocitrate lyase, a key enzyme in propionate metabolism, from Candida lipolytica (1977), Agric. Biol. Chem., 41, 169-174.
Organisms: Yarrowia lipolytica
Natural substrates and products: (2S,3R)-3-Hydroxybutane-1,2,3-tricarboxylate -> ? (key enzyme in propionate metabolism); (2S,3R)-3-Hydroxybutane-1,2,3-tricarboxylate -> ? (regulatory enzyme of the methylcitric acid cycle)
Substrates and products: (2S,3R)-3-Hydroxybutane-1,2,3-tricarboxylate -> Pyruvate + succinate (reverse reaction not detected); (2S,3R)-3-Hydroxybutane-1,2,3-tricarboxylate -> Pyruvate + succinate (specific for threo-DS-2-methylisocitrate); (2S,3R)-3-Hydroxybutane-1,2,3-tricarboxylate -> Pyruvate + succinate (no activity with 2R,3S-isocitrate)
Cofactors: NAD+ (activates)
Metals and ions: Mg2+ (divalent cation required, Mg2+ most effective, Km: 0.6 mM); Mn2+ (48% of the activition with Mg2+); Pb2+ (11% activation, when added instead of Mg2+. 10 mM, in presence of 2.5 mM Mg2+, 14% inhibition)
Activators (+): sulfhydryl compound (required for optimal activity, Km for Cys: 0.43 mM)
Inhibitors (-): Cu2+ (10 mM, in presence of 2.5 mM Mg2+, 10% inhibition); H2O2; Hg2+ (10 mM, in presence of 2.5 mM Mg2+, 30% inhibition); iodoacetate; NADH (noncompetitive); NADPH (noncompetitive); p-chloromercuribenzoate; Pb2+ (10 mM, in presence of 2.5 mM Mg2+, 14% inhibition. 11% activation, when added instead of Mg2+); sulfhydryl reagents; Zn2+ (10 mM, in presence of 2.5 mM Mg2+, 34% inhibition)
KM: 0.77 mM for (2S,3R)-3-hydroxybutane-1,2,3-tricarboxylate
Specific activity: 1.76 µmol/min/mg
Molecular weight: 120000 Da (gel filtration)
pH optimum: 7-7.7
pH range: 6.5-8.5 (pH 6.5: about 60% of maximal activity, pH 8.5: about 35% of maximal activity)
Temperature optimum: 40 °C
Temperature range: 20-50 °C (20°C: about 50% of maximal activity, 50°C: about 30% of maximal activity)
pH stability: 7.5 (15°C, 20 h, fairly stable)
Thermal stability: 40 °C (10 min, fairly stable); 60 °C (10 min, complete loss of activity)

Tabuchi, T.; Satoh, T. Distinction between isocitrate lyase and methylisocitrate lyase in Candida lipolytica (1976), Agric. Biol. Chem., 40, 1863-1869.
Organisms: Yarrowia lipolytica
Substrates and products: (2S,3R)-3-Hydroxybutane-1,2,3-tricarboxylate -> Pyruvate + succinate (i.e. 2-methylisocitrate, , threo-DS-2-methylisocitrate)
pH optimum: 7.3-7.8
pH range: 6.5-8 (pH 6.5: about 50% of maximal activity, pH 8: about 65% of maximal activity)
Thermal stability: 50 °C (8 min, about 60% loss of activity. 12 min, about 70% loss of activity)

Miyakoshi, S.; Uchiyama, H.; Someya, T.; Satoh, T.; Tabuchi, T. Distribution of the methylcitric acid cycle and beta-oxidation pathway for propionate catabolism in fungi (1987), Agric. Biol. Chem., 51, 2381-2387.
Organisms: Aspergillus niger, Diutina rugosa, Diutina rugosa IFO 0750, Mucor rouxianus, Mucor rouxianus IFO 5773, Neurospora crassa, Neurospora crassa IFO 6067, Rhizopus microsporus var. chinensis, Rhizopus microsporus var. chinensis IAM 6003, Ustilago crus-galli, Ustilago crus-galli F-B-6, Ustilago utriculosa, Ustilago utriculosa F-B-5, Wickerhamiella pararugosa, Wickerhamiella pararugosa IFO 0966
Protein: IFO 6662 [Aspergillus niger]; no activity in the strains NPA-1 and IFO 1364 [Diutina rugosa, Diutina rugosa IFO 0750]
Natural substrates and products: (2S,3R)-3-Hydroxybutane-1,2,3-tricarboxylate -> ? (enzyme of propionate catabolism) [Neurospora crassa, Aspergillus niger, Diutina rugosa, Wickerhamiella pararugosa, Rhizopus microsporus var. chinensis, Mucor rouxianus, Ustilago utriculosa, Ustilago crus-galli, Rhizopus microsporus var. chinensis IAM 6003, Neurospora crassa IFO 6067, Mucor rouxianus IFO 5773, Ustilago utriculosa F-B-5, Diutina rugosa IFO 0750, Wickerhamiella pararugosa IFO 0966, Ustilago crus-galli F-B-6]

Simanshu, D.K.; Satheshkumar, P.S.; Savithri, H.S.; Murthy, M.R. Crystal structure of Salmonella typhimurium 2-methylisocitrate lyase (PrpB) and its complex with pyruvate and Mg(2+) (2003), Biochem. Biophys. Res. Commun., 311, 193-201.
Organisms: Salmonella enterica subsp. enterica serovar Typhimurium
Reaction and mechanism: (2S,3R)-3-hydroxybutane-1,2,3-tricarboxylate = succinate + pyruvate (mechanism)
Natural substrates and products: enzyme in methylcitrate cycle
Crystal structure: native enzyme and bound with pyruvate/Mg2+, sitting and hanging drop vapor diffusion method

Brock, M.; Darley, D.; Textor, S.; Buckel, W. 2-Methylisocitrate lyases from the bacterium Escherichia coli and the filamentous fungus Aspergillus nidulans: characterization and comparison of both enzymes (2001), Eur. J. Biochem., 268, 3577-3586.
Organisms: Aspergillus nidulans
Natural substrates and products: enzyme in methylcitrate cycle
Substrates and products: (2S,3R)-3-Hydroxybutane-1,2,3-tricarboxylate -> Pyruvate + succinate (syn: methylisocitrate, enzyme acts only on threo-diastereomer, but not on the erythro-diastereomer); no substrate: isocitrate
Metals and ions: Mg2+ (dependent, 2 mM, Km: 58 mM at pH 7); Mg2+ (dependentm Km: 35 mM at pH 7)
Inhibitors (-): 3-Bromopyruvate (complete inactivation at equimolar concentrations); Ca2+ (40% inactivation at 2 mM; inhibition at 2 mM)
KM: 19 mM for (2S,3R)-3-hydroxybutane-1,2,3-tricarboxylate (pH 7); 31 mM for (2S,3R)-3-hydroxybutane-1,2,3-tricarboxylate (pH 7)
kcat: 12.3 s-1 for (2S,3R)-3-hydroxybutane-1,2,3-tricarboxylate (pH 7); 100 s-1 for (2S,3R)-3-hydroxybutane-1,2,3-tricarboxylate (pH 7)
Specific activity: 21.4 µmol/min/mg; 91 µmol/min/mg
Subunits: tetramer (4 * 66000, SDS-PAGE); tetramer (4 * 32000, SDS-PAGE)
Molecular weight: 32000 Da (4 * 32000, SDS-PAGE); 66000 Da (4 * 66000, SDS-PAGE); 130000 Da (gel filtration); 244000 Da (gel filtration)
Thermal stability: stable for several days; 40 °C (stable for 60 min); 50 °C (half-life: 15 min); 50 °C (complete inactivation after 15 min)
Stability: enzyme becomes inactivated when incubated with oxygen, partial reactivation with dithiothreitol possible
Oxidation stability: enzyme becomes inactivated when incubated with oxygen, partial reactivation with dithiothreitol possible

Luttik, M.A.; Kotter, P.; Salomons, F.A.; van der Klei, I.J.; van Dijken, J.P.; Pronk, J.T. The Saccharomyces cerevisiae ICL2 gene encodes a mitochondrial 2-methylisocitrate lyase involved in propionyl-coenzyme A metabolism (2000), J. Bacteriol., 182, 7007-7013.
Organisms: Saccharomyces cerevisiae
Natural substrates and products: enzyme in methylcitrate cycle
Localisation: mitochondrial matrix
Cloning: fusion protein with green fluorescent protein

Grimek, T.L.; Holden, H.; Rayment, I.; Escalante-Semerena, J.C. Residues C123 and D58 of the 2-methylisocitrate lyase (PrpB) enzyme of Salmonella enterica are essential for catalysis (2003), J. Bacteriol., 185, 4837-4843.
Organisms: Salmonella enterica
Protein: serovar typhimurium LT2
Reaction and mechanism: (2S,3R)-3-hydroxybutane-1,2,3-tricarboxylate = succinate + pyruvate (mechanism)
Natural substrates and products: enzyme in methylcitrate cycle
Substrates and products: (2S,3R)-3-Hydroxybutane-1,2,3-tricarboxylate -> Pyruvate + succinate (syn: methylisocitrate); no substrate: isocitrate
Metals and ions: Mg2+ (requirement)
Activators (+): dithiothreitol (5 mM, required for optimal activity); glutathione (required for optimal activity)
KM: 10 mM for (2S,3R)-3-hydroxybutane-1,2,3-tricarboxylate (pH 7.5, 37°C, H125A mutant); 19 mM for (2S,3R)-3-hydroxybutane-1,2,3-tricarboxylate (pH 7.5, 37°C, wild-type); 22 mM for (2S,3R)-3-hydroxybutane-1,2,3-tricarboxylate (pH 7.5, 37°C, R122K mutant); 57 mM for (2S,3R)-3-hydroxybutane-1,2,3-tricarboxylate (pH 7.5, 37°C, K121A mutant)
kcat: 0.1 s-1 for (2S,3R)-3-hydroxybutane-1,2,3-tricarboxylate (pH 7.5, 37°C, K121A mutant); 0.14 s-1 for (2S,3R)-3-hydroxybutane-1,2,3-tricarboxylate (pH 7.5, 37°C, H125A mutant); 38 s-1 for Mg2+ (pH 7.5, 37°C); 55 s-1 for (2S,3R)-3-hydroxybutane-1,2,3-tricarboxylate (pH 7.5, 37°C, R122K mutant); 105 s-1 for (2S,3R)-3-hydroxybutane-1,2,3-tricarboxylate (pH 7.5, 37°C, wild-type)
Variants: C123A (no enzyme activity); D58A (no enzyme activity); H125A (decreased kcat); K121A (decreased kcat); R122K (decreased kcat)
Subunits: tetramer (4 * 32000, SDS-PAGE)
Molecular weight: 32000 Da (4 * 32000, SDS-PAGE)
pH optimum: 7.5-8
pH range: 6-8.5 (16% activity at pH 6, 96% activity at pH 8.5)
Temperature optimum: 50 °C
Thermal stability: 50 °C (14% activity after 10 min); 60 °C (no detectable activity)
Names used: PrpB

Grimm, C.; Evers, A.; Brock, M.; Maerker, C.; Klebe, G.; Buckel, W.; Reuter, K. Crystal structure of 2-methylisocitrate lyase (PrpB) from Escherichia coli and modelling of its ligand bound active centre (2003), J. Mol. Biol., 328, 609-621.
Organisms: Escherichia coli
Protein: prpB (P77541)
Natural substrates and products: enzyme in methylcitrate cycle
Substrates and products: (2S,3R)-3-Hydroxybutane-1,2,3-tricarboxylate -> Pyruvate + succinate (syn: methylisocitrate)
Metals and ions: Mg2+ (dependent)
Crystal structure: sitting drop vapor diffusion method

Brock, M. Generation and phenotypic characterization of Aspergillus nidulans methylisocitrate lyase deletion mutants: methylisocitrate inhibits growth and conidiation (2005), Appl. Environ. Microbiol., 71, 5465-5475.
Organisms: Aspergillus nidulans
Natural substrates and products: (2S,3R)-3-Hydroxybutane-1,2,3-tricarboxylate -> Pyruvate + succinate (one of the key enzymes of the methylcitrate cycle. Deletion mutants do not grow on propionate as sole carbon and energy source and are severely inhibited during growth on alternative carbon sources, when propionate is present. The strongest inhibitory effect is observed, when glycerol is the main carbon source, followed by glucose and acetate. In addition, asexual conidiation is strongly impaired in the presence of propionate)
Substrates and products: (2S,3R)-3-Hydroxybutane-1,2,3-tricarboxylate -> Pyruvate + succinate (the enzyme is highly specific for (2S,3R)-3-hydroxybutane-1,2,3-tricarboxylate)

Liu, S.; Lu, Z.; Han, Y.; Melamud, E.; Dunaway-Mariano, D.; Herzberg, O. Crystal structures of 2-methylisocitrate lyase in complex with product and with isocitrate inhibitor provide insight into lyase substrate specificity, catalysis and evolution (2005), Biochemistry, 44, 2949-2962.
Organisms: Escherichia coli
Protein: prpB (P77541)
Substrates and products: (2S,3R)-3-Hydroxybutane-1,2,3-tricarboxylate -> Pyruvate + succinate (a catalytic mechanism is proposed that involves an R-carboxy-carbanion intermediate/transition state, which is consistent with previous stereochemical experiments showing inversion of configuration at the C(3) of 2-methyl-isocitrate)
KM: 0.024 mM for (2S,3R)-3-hydroxybutane-1,2,3-tricarboxylate
kcat: 19 s-1 for (2S,3R)-3-hydroxybutane-1,2,3-tricarboxylate
Crystal structure: crystals of the inactive mutant C123S MICL in complex with isocitrate are obtained at room temperature by vapor diffusion in hanging drops. A crystal of C123S MICL in complex with pyruvate and succinate was obtained by overnight incubation of a C123S MICL/isocitrate complex crystal in a solution containing 35% PEG3350, 100 mM pyruvate and 100 mM succinate. This crystal also belongs to space group C2
Cloning: expression in Escherichia coli
Purification: recombinant
Names used: MICL

Upton, A.M.; McKinney, J.D. Role of the methylcitrate cycle in propionate metabolism and detoxification in Mycobacterium smegmatis (2007), Microbiology, 153, 3973-3982.
Organisms: Mycolicibacterium smegmatis, Mycolicibacterium smegmatis mc(2)155 / ATCC 700084
Substrates and products: (2S,3R)-3-Hydroxybutane-1,2,3-tricarboxylate -> Pyruvate + succinate [Mycolicibacterium smegmatis, Mycolicibacterium smegmatis mc(2)155 / ATCC 700084]
Names used: MCL [Mycolicibacterium smegmatis]

Munoz-Elias, E.J.; Upton, A.M.; Cherian, J.; McKinney, J.D. Role of the methylcitrate cycle in Mycobacterium tuberculosis metabolism, intracellular growth, and virulence (2006), Mol. Microbiol., 60, 1109-1122.
Organisms: Mycobacterium tuberculosis
Substrates and products: (2S,3R)-3-Hydroxybutane-1,2,3-tricarboxylate -> Pyruvate + succinate
Names used: MCL

Gould, T.A.; van de Langemheen, H.; Munoz-Elias, E.J.; McKinney, J.D.; Sacchettini, J.C. Dual role of isocitrate lyase 1 in the glyoxylate and methylcitrate cycles in Mycobacterium tuberculosis (2006), Mol. Microbiol., 61, 940-947.
Organisms: Mycobacterium tuberculosis
Substrates and products: (2S,3R)-3-Hydroxybutane-1,2,3-tricarboxylate -> Pyruvate + succinate
Names used: 2-Methylisocitrate lyase; MCL

Lee, S.H.; Han, Y.K.; Yun, S.H.; Lee, Y.W. Roles of the glyoxylate and methylcitrate cycles in sexual development and virulence in the cereal pathogen Gibberella zeae (2009), Eukaryot. Cell, 8, 1155-1164.
Organisms: Fusarium graminearum, Fusarium graminearum Z03643
Substrates and products: 2-methylisocitrate lactone -> succinate + pyruvate [Fusarium graminearum, Fusarium graminearum Z03643]
Function: malfunction (the DELTAMCL1 strains fail to grow on propionate but exhibit no major changes in other traits, double deletion of both isocitrate lyase 1 and methylisocitrate lyase 1 cause significantly reduced virulence on host plants) [Fusarium graminearum]; physiological function (MCL1 is required for the methylcitrate cycle in Gibberella zeae) [Fusarium graminearum]
Names used: Mcl1 [Fusarium graminearum]

Mueller, S.; Fleck, C.B.; Wilson, D.; Hummert, C.; Hube, B.; Brock, M. Gene acquisition, duplication and metabolic specification: the evolution of fungal methylisocitrate lyases (2011), Environ. Microbiol., 13, 1534-1548.
Organisms: Aspergillus fumigatus, Aspergillus fumigatus Af293
Substrates and products: methylisocitrate -> succinate + pyruvate [Aspergillus fumigatus, Aspergillus fumigatus Af293]
Inhibitors (-): isocitrate [Aspergillus fumigatus]
Ki: 0.258 mM isocitrate required to double the KM-value with methylisocitrate (wild type protein), 0.0598 mM isocitrate required to double the KM-value with methylisocitrate (L521F mutant protein), 0.0606 mM isocitrate required to double the KM-value with methylisocitrate (S523T mutant protein), 0.0119 mM isocitrate required to double the KM-value with methylisocitrate (L521F/L521F mutant protein) [Aspergillus fumigatus]
KM: 0.0181 mM for methylisocitrate (wild type protein, pH not specified in the publication, temperature not specified in the publication) [Aspergillus fumigatus]; 0.0485 mM for methylisocitrate (L521F/S523T mutant protein, pH not specified in the publication, temperature not specified in the publication) [Aspergillus fumigatus]; 0.0674 mM for methylisocitrate (S523T mutant protein, pH not specified in the publication, temperature not specified in the publication) [Aspergillus fumigatus]; 0.0806 mM for methylisocitrate (L521F mutant protein, pH not specified in the publication, temperature not specified in the publication) [Aspergillus fumigatus]
kcat/KM: 92.8 mM-1 s-1 for methylisocitrate (L521F/S523T mutant protein, pH not specified in the publication, temperature not specified in the publication) [Aspergillus fumigatus]; 116 mM-1 s-1 for methylisocitrate (S523T mutant protein, pH not specified in the publication, temperature not specified in the publication) [Aspergillus fumigatus]; 353 mM-1 s-1 for methylisocitrate (L521F mutant protein, pH not specified in the publication, temperature not specified in the publication) [Aspergillus fumigatus]; 1850 mM-1 s-1 for methylisocitrate (wild type protein, pH not specified in the publication, temperature not specified in the publication) [Aspergillus fumigatus]
Specific activity: activity not detectable for substrate isocitrate and wild type protein, pH not specified in the publication, temperature not specified in the publication [Aspergillus fumigatus]; 0.00055 µmol/min/mg (substrate isocitrate, S523T mutant protein, pH not specified in the publication, temperature not specified in the publication) [Aspergillus fumigatus]; 0.00105 µmol/min/mg (substrate isocitrate, L521F mutant protein, pH not specified in the publication, temperature not specified in the publication) [Aspergillus fumigatus]; 0.0033 µmol/min/mg (substrate isocitrate, L521F/S523T mutant protein, pH not specified in the publication, temperature not specified in the publication) [Aspergillus fumigatus]; 4.33 µmol/min/mg (L521F/S523T mutant protein, pH not specified in the publication, temperature not specified in the publication) [Aspergillus fumigatus]; 7.52 µmol/min/mg (S523T mutant protein, pH not specified in the publication, temperature not specified in the publication) [Aspergillus fumigatus]; 27.43 µmol/min/mg (L521F mutant protein, pH not specified in the publication, temperature not specified in the publication) [Aspergillus fumigatus]; 32.33 µmol/min/mg (wild type protein, pH not specified in the publication, temperature not specified in the publication) [Aspergillus fumigatus]
Localisation: mitochondrion [Aspergillus fumigatus]
Variants: L521F (L521 contributes to substrate specificity) [Aspergillus fumigatus]; L521F/S523T (L521 and S523 contribute to substrate specificity) [Aspergillus fumigatus]; S523T (S523 contributes to substrate specificity) [Aspergillus fumigatus]
Cloning: His-tagged version expressed in Escherichia coli BL21(DE3)Rosetta2 [Aspergillus fumigatus]
Purification: immobilized metal ion affinity chromatography (Ni2+) [Aspergillus fumigatus]
Names used: methylisocitrate lyase [Aspergillus fumigatus]

Dubey, M.K.; Broberg, A.; Jensen, D.F.; Karlsson, M. Role of the methylcitrate cycle in growth, antagonism and induction of systemic defence responses in the fungal biocontrol agent Trichoderma atroviride (2013), Microbiology, 159, 2492-2500.
Organisms: Trichoderma atroviride, Trichoderma atroviride IMI206040
Protein: gene mcl [Trichoderma atroviride, Trichoderma atroviride IMI206040]
Natural substrates and products: (2S,3R)-3-hydroxybutane-1,2,3-tricarboxylate -> succinate + pyruvate [Trichoderma atroviride, Trichoderma atroviride IMI206040]
Function: malfunction (a plate confrontation assay does not show a difference between the wild-type and the DELTAmcl deletion strain in antagonism towards Botrytis cinerea. But the DELTAmcl strain displays reduced antagonism towards Botrytis cinerea based on a secretion assay. An in vitro root colonization assay shows that the DELTAmcl strain has reduced ability to colonize Arabidopsis thaliana roots, which results in reduced induction of systemic resistance towards Botrytis cinerea. phenotype, overview. The DELTAmcl strain showed significantly reduced numbers of germinating conidia and delayed conidial pigmentation, as well as decreased tolerance to osmotic stress) [Trichoderma atroviride]; metabolism (role of the methylcitrate cycle in propionate metabolism) [Trichoderma atroviride]; physiological function (methylisocitrate lyase is a signature enzyme of the methylcitrate cycle, which is required for propionate metabolism, for secondary metabolite production and for virulence in bacteria and fungi. The enzyme is required in propionate resistance, growth, conidial pigmentation and germination, and abiotic stress tolerance) [Trichoderma atroviride]
Expression: gene expression of mcl is not influenced by carbon sources or antagonistic interactions [Trichoderma atroviride]
Cloning: gene mcl, phylogenetic analysis [Trichoderma atroviride]
Names used: MCL [Trichoderma atroviride]

Limenitakis, J.; Oppenheim, R.D.; Creek, D.J.; Foth, B.J.; Barrett, M.P.; Soldati-Favre, D. The 2-methylcitrate cycle is implicated in the detoxification of propionate in Toxoplasma gondii (2013), Mol. Microbiol., 87, 894-908.
Organisms: Toxoplasma gondii
Protein: Q2L8W6 (gene prpB)
Function: evolution (the 2-methylcitrate cycle enzymes have been acquired via horizontal gene transfer, PrpB phylogenetic analysis, overview); malfunction (an enzyme-disruption mutant prpb-ko shows accumulation of 2-methylcitrate cycle intermediate metabolites, enzyme substrates accumulate in parasites deficient in the enzyme and its absence confers increased sensitivity to propionic acid); physiological function (the enzyme is involved in the 2-methylcitrate cycle required to metabolize and detoxify propionate by oxidation to pyruvate, but the rate-limiting enzyme 2-methylisocitrate lyase is dispensable for parasite survival)
Localisation: cytosol (exclusively, subcellular localization analysis)
Source tissue: tachyzoite
Post-translational modification: proteolytic modification (recombinant N-terminally myc-tagged PrpB is produced as a precursor of about 40 kDa)
Variants: TgPrpB gene disrupture by double homologous gene replacement in RH tachyzoites. The enzyme-deficient prpb-ko mutant is complemented by expression of wild-type myc-tagged TgPrpB
Subunits: x * 40000, about, recombinant N-terminally myc-tagged pro-PrpB, SDS-PAGE
Molecular weight: 40000 Da (x * 40000, about, recombinant N-terminally myc-tagged pro-PrpB, SDS-PAGE)
Cloning: gene prpB, phylogenetic analysis, C-terminally Ty-tagged version of TgPrpB is located in the cytosolic fraction whereas an N-terminally myc-tagged TgPrpB is partitioned in both the cytosol and organellar fractions, mycPrpB is produced as a precursor of about 40 kDa that corresponds to the predicted size of full-length PrpB and this form is detectable with anti-myc
Names used: 2-Methylisocitrate lyase; TgPrpB

Eoh, H.; Rhee, K.Y. Methylcitrate cycle defines the bactericidal essentiality of isocitrate lyase for survival of Mycobacterium tuberculosis on fatty acids (2014), Proc. Natl. Acad. Sci. USA, 111, 4976-4981.
Organisms: Mycobacterium tuberculosis
Natural substrates and products: (2S,3R)-3-hydroxybutane-1,2,3-tricarboxylate -> succinate + pyruvate; Mycobacterium tuberculosis isocitrate lyases are catalytically bifunctional isocitrate and methylisocitrate lyases, EC 4.1.3.1 and EC 4.1.3.30, required for growth on even and odd chain fatty acids
Inhibitors (-): Itaconic acid (itaconic acid specifically inhibits growth of wild-type cells on acetate and propionate, but not dextrose, in an ICL-dependent manner, and elicited metabolomic changes similar to those observed with ICL-deficient cells. Enzyme ICL inhibition by itaconic acid results in a specific decrease in intrabacterial pH from pH 7.3 to pH 6.4 in propionat-grown cells, not in acetate-grown cells)
Function: malfunction (absence of MCL activity results in the accumulation of methylisocitrate as a metabolic dead end product arising from the stoichiometric consumption of oxaloacetate by propionyl-CoA, phenotype, overview. Isocitrate lyases are essential for survival on both acetate and propionate because of its methylisocitrate lyase activity. Lack of methylisocitrate lyase activity converts the cell methylcitrate cycle into a dead end pathway that sequesters tricarboxylic acid (TCA) cycle intermediates into methylcitrate cycle intermediates, depletes gluconeogenic precursors, and results in defects of membrane potential and intrabacterial pH); physiological function (Mycobacterium tuberculosis isocitrate lyases are catalytically bifunctional isocitrate and methylisocitrate lyases required for growth on even and odd chain fatty acids)
Names used: MCL

Reddick, J.J.; Sirkisoon, S.; Dahal, R.A.; Hardesty, G.; Hage, N.E.; Booth, W.T.; Quattlebaum, A.L.; Mills, S.N.; Meadows, V.G.; Adams, S.L.H.; Doyle, J.S.; Kiel, B.E. First biochemical characterization of a methylcitric acid cycle from Bacillus subtilis strain 168 (2017), Biochemistry, 56, 5698-5711 .
Organisms: Bacillus subtilis, Bacillus subtilis 168
Protein: mmgF (P54528) [Bacillus subtilis, Bacillus subtilis 168]
Natural substrates and products: 2-methylisocitrate -> succinate + pyruvate (the enzyme is involved in the methylcitric acid cycle) [Bacillus subtilis, Bacillus subtilis 168]
Substrates and products: 2-methylisocitrate -> succinate + pyruvate [Bacillus subtilis, Bacillus subtilis 168]
Function: metabolism (the enzyme is involved in the methylcitric acid cycle) [Bacillus subtilis]
Cloning: expression in Escherichia coli BL21(DE3) [Bacillus subtilis]
Names used: 2-Methylisocitrate lyase [Bacillus subtilis]; mmgF [Bacillus subtilis]; yqiQ [Bacillus subtilis]

Pulaganti, M.; C M, A.; Kumar, C.S. Design, synthesis, and evaluation of pyrazolo-pyrazole derivatives on methylisocitrate lyase of Pseudomonas aeruginosa in silico and in vitro study (2017), J. Biomol. Struct. Dyn., 35, 2509-2529 .
Organisms: Pseudomonas aeruginosa
Natural substrates and products: (2S,3R)-3-hydroxybutane-1,2,3-tricarboxylate -> succinate + pyruvate
Inhibitors (-): (4E)-4-[(4,7-dichloro-2-phenyl-1H-indol-3-yl)methylidene]-2,4-dihydro-3H-pyrazol-3-one; (4E)-4-[(5-methyl-2-phenyl-1H-indol-3-yl)methylidene]-2,4-dihydro-3H-pyrazol-3-one; (4E)-4-[(6,7-dichloro-2-phenyl-1H-indol-3-yl)methylidene]-2,4-dihydro-3H-pyrazol-3-one; (4Z)-5-methyl-4-[(1H-pyrrol-2-yl)methylidene]-2,4-dihydro-3H-pyrazol-3-one; (4Z)-5-methyl-4-[(pyridin-4-yl)methylidene]-2,4-dihydro-3H-pyrazol-3-one; 3-(4,7-dichloro-2-phenyl-1H-indol-3-yl)-4-methyl-3a,6-dihydropyrazolo[3,4-c]pyrazole-2(3H)-carbothioamide; 3-(6,7-dichloro-2-phenyl-1H-indol-3-yl)-4-methyl-3a,6-dihydropyrazolo[3,4-c]pyrazole-2(3H)-carbothioamide; 3-(6,7-dichloro-2-phenyl-1H-indol-3-yl)-4-methyl-3a,6-dihydropyrazolo[3,4-c]pyrazole-2(3H)-carboxamide; 4-methyl-3-(1H-pyrrol-2-yl)-3a,6-dihydropyrazolo[3,4-c]pyrazole-2(3H)-carboxamide; 4-methyl-3-(5-methyl-2-phenyl-1H-indol-3-yl)-3a,6-dihydropyrazolo[3,4-c]pyrazole-2(3H)-carbothioamide; 4-methyl-3-(5-methyl-2-phenyl-1H-indol-3-yl)-3a,6-dihydropyrazolo[3,4-c]pyrazole-2(3H)-carboxamide; 4-methyl-3-(pyridin-4-yl)-3a,6-dihydropyrazolo[3,4-c]pyrazole-2(3H)-carbothioamide; 4-methyl-3-(pyridin-4-yl)-3a,6-dihydropyrazolo[3,4-c]pyrazole-2(3H)-carboxamide; 6,7-dichloro-3-(4-methyl-2-phenyl-2,3,3a,6-tetrahydropyrazolo[3,4-c]pyrazol-3-yl)-2-phenyl-1H-indole
Function: physiological function (the enzyme is essential for the survival of Pseudomonas aeruginosa)
Names used: MICL

Jongkon, N.; Chotpatiwetchkul, W.; Gleeson, M.P. Probing the catalytic mechanism involved in the isocitrate lyase superfamily hybrid quantum mechanical/molecular mechanical calculations on 2,3-dimethylmalate lyase (2015), J. Phys. Chem. B, 119, 11473-11484 .
Organisms: Mycobacterium tuberculosis
Natural substrates and products: (2S,3R)-3-hydroxybutane-1,2,3-tricarboxylate -> succinate + pyruvate
Variants: C123S (the mutation has a significant effect on its mechanism in terms of both rate and stereochemistry)
Names used: 2-Methylisocitrate lyase; MICL

Lee, J.J.; Lim, J.; Gao, S.; Lawson, C.P.; Odell, M.; Raheem, S.; Woo, J.; Kang, S.H.; Kang, S.S.; Jeon, B.Y.; Eoh, H. Glutamate mediated metabolic neutralization mitigates propionate toxicity in intracellular Mycobacterium tuberculosis (2018), Sci. Rep., 8, 8506 .
Organisms: Mycobacterium tuberculosis, Mycobacterium tuberculosis BCG
Natural substrates and products: (2S,3R)-3-hydroxybutane-1,2,3-tricarboxylate -> succinate + pyruvate [Mycobacterium tuberculosis, Mycobacterium tuberculosis BCG]
Names used: MCL [Mycobacterium tuberculosis]